# RCBTB2
Organism: Homo sapiens
Identifier: O95199
Protein name: RCC1 and BTB domain-containing protein 2

Regulation collected from pathway and interaction resources:
FOXP3 (Forkhead box protein P3) regulates transcription of RCBTB2 [HTRIdb; PMID 20554955]
Binding partners, no direction known: COPS4 [HPRD, SPIKE; PMID 16189514]; FARS2 [HuRI, IntAct; PMID 25416956, 32296183]

Intercellular roles and location: intracellular